N-Isobutyl-2,4,8,10,12-tetradecapentaenamide
Organism: Homo sapiens

Receptors in cell-cell communication lists:
CNR1 (Cannabinoid receptor 1): listed by MetaLinksDB; metabolite binding; score 487
CNR2 (Cannabinoid receptor 2): listed by MetaLinksDB; metabolite binding; score 560